Pathway: CTP biosynthesis via de novo pathway
Organism: Rhodopseudomonas palustris (strain HaA2)

Class: Pyrimidine metabolism

Sub-pathway: UDP from UMP (UMPK route)
Step 1 of 1: Uridylate kinase, gene pyrH (RPB_2826), UniProt Q2IW82, EC 2.7.4.22
  UMP + ATP = UDP + ADP [RHEA:24400]
  Regulation: Inhibited by UTP.
  Location: Cytoplasm
  Function: Catalyzes the reversible phosphorylation of UMP to UDP.
  Evidence for the pathway: by sequence model

Sub-pathway: CTP from UDP
Step 2 of 2: CTP synthase, gene pyrG (RPB_2790), UniProt Q2IWB8, EC 6.3.4.2
  UTP + L-glutamine + ATP + H2O = CTP + L-glutamate + ADP + phosphate + 2 H(+) [RHEA:26426]
  L-glutamine + H2O = L-glutamate + NH4(+) [RHEA:15889]
  UTP + NH4(+) + ATP = CTP + ADP + phosphate + 2 H(+) [RHEA:16597]
  Regulation: Allosterically activated by GTP, when glutamine is the substrate; GTP has no effect on the reaction when ammonia is the substrate. The allosteric effector GTP functions by stabilizing the protein conformation that binds the tetrahedral intermediate(s) formed during glutamine hydrolysis. Inhibited by the product CTP, via allosteric rather than competitive inhibition.
  Function: Catalyzes the ATP-dependent amination of UTP to CTP with either L-glutamine or ammonia as the source of nitrogen. Regulates intracellular CTP levels through interactions with the four ribonucleotide triphosphates.
  Evidence for the pathway: by sequence model
